Cysteine
Danio rerio, Comparative Toxicogenomics Database, MeSH D003545

Effects on cell and tissue processes:
- Cysteine inhibits the reaction [CNR1 protein affects embryonic liver development], in Embryo, Nonmammalian, Liver (PMID 26884397)
- Cysteine inhibits the reaction [CNR2 protein affects embryonic liver development], in Embryo, Nonmammalian, Liver (PMID 26884397)
- [CNR1 protein affects methionine metabolic process] which results in decreased abundance of Cysteine, in Liver (PMID 26884397)
- Cadmium Chloride inhibits the reaction [Cysteine results in increased olfactory behavior], in Embryo, Nonmammalian (PMID 29890505)
- Cadmium Chloride inhibits the reaction [[Cysteine results in increased olfactory behavior] which results in increased response to odorant], in Embryo, Nonmammalian (PMID 29890505)
- Cysteine results in increased olfactory behavior, in Embryo, Nonmammalian (PMID 29890505)
- [Cysteine results in increased olfactory behavior] which results in increased response to odorant, in Embryo, Nonmammalian (PMID 29890505)
- Zinc Sulfate inhibits the reaction [Cysteine results in increased olfactory behavior], in Embryo, Nonmammalian (PMID 29890505)
- Zinc Sulfate inhibits the reaction [[Cysteine results in increased olfactory behavior] which results in increased response to odorant], in Embryo, Nonmammalian (PMID 29890505)
